CHRNB2
Organism: Homo sapiens

Complexes listed under this subunit:
VILIP-1-AChR-alpha-4-AChR-beta-2 complex: CHRNB2, CHRNA4, VSNL1 [CORUM, Compleat; PMID 12202488]
AcetylcholineReceptor_a3b2a5: CHRNB2, CHRNA5, CHRNA3 [CellPhoneDB, ComplexPortal; PMID 25460185, 8663494, 10353988, 19481063, 14755292, 11044728, 19126755]
Neuronal nicotinic acetylcholine receptor complex, alpha7-beta2: CHRNB2, CHRNA7 [ComplexPortal; PMID 25460185, 10353988, 25002271, 19481063, 14755292, 19126755]
Neuronal nicotinic acetylcholine receptor complex, alpha3-beta2: CHRNB2, CHRNA3 [ComplexPortal; PMID 25460185, 8663494, 10353988, 19481063, 14755292, 11044728, 19126755]
Neuronal nicotinic acetylcholine receptor complex, alpha2-beta2: CHRNB2, CHRNA2 [ComplexPortal; PMID 25460185, 22309577, 10908297, 10353988, 19481063, 14755292, 19126755]
Neuronal nicotinic acetylcholine receptor complex, alpha4-alpha5-beta2: CHRNB2, CHRNA5, CHRNA4 [ComplexPortal; PMID 24144909, 25460185, 10353988, 19481063, 14755292, 20566638, 19126755]
Neuronal nicotinic acetylcholine receptor complex, alpha3-alpha6-beta2-beta3: CHRNB2, CHRNA3, CHRNB3, CHRNA6 [ComplexPortal; PMID 25460185, 19498417, 10385679, 10353988, 19481063, 14755292, 11044728, 19126755]
AcetylcholineReceptor_a4b2: CHRNB2 x3, CHRNA4 x2 [CellChatDB, CellPhoneDB, ComplexPortal, KEGG-MEDICUS, PDB; PMID 25869137, 25460185, 15470079, 10353988, 19481063, 14755292, 19126755; PDB:5kxi, PDB:8st0, PDB:6usf, PDB:6ur8, PDB:6cnj, PDB:8st4, PDB:8ssz, PDB:8st2]